MNXR103254: Photosystem II (red light-activated)

Reaction: 2 Plastoquinol (MNXM145595) + O2 (Dummy metabolite to resolve Type IV path) (MNXM147527) = 2 Plastoquinone (MNXM145596) + 4 Photon (659 to 684 nm, red) (MNXM145690) + 2 H2O (WATER)
Not balanced or not checked.

The same reaction in each source database:
- BiGG PSIIred (Photosystem II (red light-activated)): 2 Plastoquinol + O2 (Dummy metabolite to resolve Type IV path) = 2 Plastoquinone + 2 H2O H2O + 4 Photon (659 to 684 nm, red)
